Regulon: BioQ regulon
Species: Mycobacterium smegmatis str. MC2 155
Database: RegPrecise 3
Biological process: Biotin biosynthesis
Effector: Biotin
Regulator family: TetR
Regulator locus tag: MSMEG_3193
Regulog: BioQ - Actinomycetales
Regulator type: Transcription factor
Regulation mode: repressor
Size: 4 genes in 3 operons
Method: comparative genomics reconstruction; positions are relative to the first gene's start codon

Regulated operons:
Operon bioB
  Sites: CCTGAACACCGTTCAAG at -52 (score 5.9); CCTGAACACCGTTCAGC at -32 (score 5.4)
  bioB (MSMEG_3194): biotin synthase
Operon bioQ
  Sites: GCTGAACGGTGTTCAGG at -50 (score 5.4); CTTGAACGGTGTTCAGG at -30 (score 5.9)
  bioQ (MSMEG_3193): biotin repressor, TetR family
Operon bioF-bioD
  Site: CCTGAACGGTGTTCAAT at -133 (score 5.9)
  bioF (MSMEG_3189): 8-amino-7-oxononanoate synthase
  bioD (MSMEG_3190): dethiobiotin synthetase
